EC 1.1.1.21: aldose reductase (BRENDA) (part 8 of 17)
Reaction: alditol + NAD(P)+ = aldose + NAD(P)H + H+
Crystal structure in Homo sapiens: structural model [Petrash 1994]; in complex with inhibitor zenarestat [Kinoshita 2002]; in complex with inhibitor IDD552, crystallized at pH 5 and 8 [Ruiz 2004]; in complex with statil [El-Kabbani 2003]; purified recombinant R268A mutant enzyme, hanging drop vapour diffusion method, 30 mg/ml protein in 5 mM phosphate, pH 7.0, mixing with equal volume of well solution containing 20% v/v PEG 6000, 25 mM MES, pH 6.0, and 16 mM ammonium sulfate, 3 weeks, X-ray diffraction structure determination and analysis at 2.8 A resolution [Bohren 2005]; purified recombinant wild-type enzyme complexed with inhibitors phenylacetic acid, 2-hydroxyphenylacetic acid, 2,6-dichlorophenylacetic acid, hexanoic acid, and lipoic acid, hanging drop vapor diffusion method, 4°C, 23-25 mg/ml protein in 0.10 M sodium phosphate buffer, pH 7.0, mixed with well solution containing 20% w/v PEG 6000 and 50 mM sodium citrate, pH 5.0, microseeding, 1 month, crystal stabilization by 0.1 to 1.0% glutaraldehyde, X-ray diffraction structure determination and analysis at 1.7-2.0 A resolution [Brownlee 2006]; purified recombinant enzyme in complex with 6-[(5-chloro-3-methyl-1-benzofuran-2-yl)sulfonyl]pyridazin-3(2H)-one, 20 mg/ml protein in 50 mM diammonium hydrogen citrate, pH 5.0, mixed with NADP+-containing solution in a ratio 1:3, hanging drop vapour diffusion method, soaking in 6-[(5-chloro-3-methyl-1-benzofuran-2-yl)sulfonyl]pyridazin-3(2H)-one solution, containing 5% v/v isopropanol, 5% v/v DMSO, 5% w/v beta-cyclodextrin, 25% w/v PEG 6000, 50 mM diammonium hydrogen citrate pH 5.0, and saturated pyridazinone-type inhibitor, 20°C, 3 days, X-ray diffraction structure determination and analysis at 0.95-1.43 A resolution, modeling [Steuber 2006]; in complex with citrate and inhibitor fidarestat, resolution of 0.82 A. After the catalytic event, a rearrangement of a bound ligand can trigger the opening of the safety-belt loop of G213-S226, initiating the release of the oxidized cofactor [Biadene 2007]; in complex with NADP+ and inhibitor 4-[3-(3-nitrophenyl)-1,2,4-oxadiazol-5-yl]butanoic acid, 1.43 A resolution. The inhibitor occupies the active site with its carboxylate head group located at the catalytic cavity. In complex with inhibitor {[5-(5-nitrofuran-2-yl)-1,3,4-oxadiazol-2-yl]sulfanyl}acetic acid at 1.55 A resolution. The nitro-aromatic moiety of both inhibitors occupies the specificity pocket of the enzyme, binding to the bottom of the pocket and provoking remarkable induced-fit adaptations [Steuber 2007a]
Crystal structure in Homo sapiens: in complex with inhibitors tolrestat, 2-(carboxymethyl)-1-oxo-1,2-dihydronaphtho[1,2-d]isothiazole-4-carboxylic acid 3,3-dioxide and 2-[2-(carboxymethoxy)-2-oxoethyl]-1-oxo-1,2-dihydronaphtho[1,2-d]isothiazole-4-carboxylic acid 3,3-dioxide. Unlike tolrestat, the naphthol[1,2-d]isothiazole inhibitors leave the specificity pocket in the closed state and ligand 2-(carboxymethyl)-1-oxo-1,2-dihydronaphtho[1,2-d]isothiazole-4-carboxylic acid 3,3-dioxide extends the catalytic pocket by opening a novel subpocket. Inhibitor 2-[2-(carboxymethoxy)-2-oxoethyl]-1-oxo-1,2-dihydronaphtho[1,2-d]isothiazole-4-carboxylic acid 3,3-dioxide provokes less pronounced induced-fit adaptations of the binding cavity [Steuber 2007b]; molecular modeling of complex with NADP+ and inhibitor (2Z)-3-(3,4-dihydroxyphenyl)-2-[(4-methylphenyl)carbonyl]prop-2-enoic acid [Wang 2007]; single-crystal x-ray data, neutron Laue data analysis and quantum mechanical modeling of aldose reductase. Quantum model of catalysis [Blakeley 2008]; in complex with the inhibitor IDD 594, hanging drop vapour diffusion method, using 40% (w/v) PEG 6000 in 50 mM diammonium hydrogen citrate at pH 5 [Eisenmann 2009]; purified recombinant ALR2, with the oxidized form of beta-NADPH, pH 5.0, 4°C, X-ray diffraction structure determination and analysis at 1.8 A resolution [Van Zandt 2009]; purified recombinant His-tagged ALR2 in complex with inhibitors sulindac, sulindac sulfide, sulindac sulfone, and tolmetin, hanging drop vapor diffusion method, 25 mg/ml enzyme with two equivalents of NADP+ and 7.5% PEG 6000 were equilibrated against a well containing 1 ml of 120 mM ammonium citrate, pH 5.0, 20% m/v PEG 6000, soaking of crystals in inhibitor saturated solution containing 25% m/v PEG 6000, 50 mM ammonium citrate, pH 5.0, and 5% v/v DMSO, X-ray diffraction structure determination and analysis [Zheng 2012b]; purified recombinant wild-type enzyme and mutant AKR1B10 V301L holoenzyme in complex with inhibitor fidarestat and NADP+, X-ray diffraction structure determination and analysis 1.60 A resolution by replacement soaking of crystals containing inhibitor tolrestat for 14 days in 25 mM fidarestat dissolved in the reservoir solution. For crystallization of the enzyme with tolrestat by hanging-drop vapour diffusion method, 0.001 ml of 18 mg/ml protein solution containing 2 mM tolrestat is mixed with 0.001 ml of reservoir solution containing 100 mM sodium cacodylate, pH 9.0, and 30% v/v PEG, 6000, at 24°C [Ruiz 2013]
Crystal structure in Homo sapiens: purified recombinant enzyme ALR2 in complex with inhibitor 17744184, hanging drop vapour diffusion method, mixing of 15 mg/mL ALR2 protein solution with reservoir solution containing 5% w/v PEG 6000, 5.15 mg/mL DTT, 0.66 mg/mL NADP+, and 50 mM diammonium hydrogen citrate, pH 5.0, equilibration against 1 mL of well solution containing 20% w/v PEG 6000 in 120 mM diammonium hydrogen citrate, pH 5.0, 3 days at 4°C and 2-4 days at 18°C, X-ray diffraction structure determination and analysis at 1.26 A resolution [Stefek 2015]; structures in complex with 2-carbamoyl-phenoxy-acetic acid derivatives. Opening of the protein-binding pocket occurs only once an appropriate substituent is attached to the parent substrate scaffold. Up to five water molecules entering the opened pocket cannot stabilize this state. Sole substitution with a benzyl group stabilizes the opened state, and the energetic barrier for opening is estimated to be about 5 kJ/mol. Additional decoration of the pocket-opening benzyl substituent with a nitro group results in a huge enthalpy-driven potency increase. An isosteric carboxylic acid group reduces the potency 1000fold, and binding occurs without pocket opening [Rechlin 2017]; molecular docking of inhibitors [Salem 2018]; molecular docking of inhibitor families. Flavonoids tend to bind aldose reductase in E and EC states, while sulfonyl-pyridazinones prefer ES and ECS states. Van der Waals and electrostatic interactions always have positive contributions for stabilizing flavonoids and sulfonyl-pyridazinones. The conserved feature for the aldose reductase binding pocket and the aldose reductase inhibitors is the aromatic stacking and hydrogen bonding [Cui 2017]; molecular docking of glutathione analog gamma-glutamyl-S-(1,2-di-carboxyethyl)-cysteinyl-glycine, into the binding pocket of aldose reductase. Backbone nitrogens of residues Ala299 and Leu300 form a tiny pocket gated by the thiol group of Cys298. The glycine moiety of gamma-glutamyl-S-(1,2-di-carboxyethyl)-cysteinyl-glycine is able to displace the thiol group of Cys298 to make hydrogen bond interactions with the backbone of Ala299, Leu300, and Leu301 [Sekhon 2021]; molecular docking of inhibitor 6-chloro-3-(3,5-dihydroxyphenoxy)-2-oxo-1,8-naphthyridine-1(2H)-carboxylic acid [Hao 2019]
Cloning in Homo sapiens: overexpression [Bohren 1994]; expression in Escherichia coli [Sato 1995]; expression in baculovirus system [Nishimura 1991]; overexpression of the enzyme in mice [Kaneko 2005]; overexpression of His-tagged enzyme in Escherichia coli strain BL21 [Balendiran 2005]; expression of wild-type and mutant enzymes in Escherichia coli strain BL21 [Bohren 2005]; expression of wild-type and mutant enzymes in Escherichia coli strain BL21(DE3) [Brownlee 2006]; overexpression of the enzyme in lens epithelial cells [Pladzyk 2006]; transgenic C57BL6 background mice overexpressing human aldose reductase exhibit increased JAK2 and STAT5 activation [Hwang 2005]; expression in Escherichia coli, with His-tag [Kaiserova 2006]; expression in rat renal mesangial cells [Jiang 2006]; expressed in Escherichia coli BL21 (DE3) pLysS cells and in HeLa cells [Endo 2009a]; expressed in Escherichia coli BL21 (DE3) cells [Lee 2008b]; expressed in Escherichia coli cells [Carbone 2009]; expression of ALR2 in Escherichia coli [Van Zandt 2009]; expression of AKR1B10 in Escherichia coli strain BL21, and overexpression of ALR2 in Escherichia coli [Muthenna 2009]; expression of His6-tagged ALR2 in Escherichia coli [Zheng 2012b]; expression in MCF-7 and HEK-293 cell [Schuster 2011]; cloning from human placenta RNA by reverse transcriptase PCR and recombinant expression in Escherichia coli strain BL21(DE3)pLysS. The recombinant protein presents an additional methionine at the N-terminus as the sole modification compared to the native enzyme [Balestri 2015a]; gene AKR1B1, recombinant cardiomyocyte-specific overexpression of human enzyme in transgenic mice, adenoviral transduction. Expression in mice hearts leads to a decrease in histone deacetylase 3, HDAC3, levels accompanied by an increase in PPARgamma activity thereby contributing to lipid-enriched environment, enzyme expression leads to lipid accumulation. Human enzyme expression leads to reduced histone deacetylase 3 corepressor complexes with consequent increases in RARB in the nucleus and derepression of its target gene expression [Thiagarajan 2016]; gene AKR1B1, recombinant expression of His-tagged enzyme in Escherichia coli strain BL21(DE3) [Ruiz 2013]; gene AKR1B10, recombinant expression of His-tagged wild-type and mutant enzymes in Escherichia coli strain BL21(DE3) [Ruiz 2013]; gene AKR1B1, recombinant expression of His6-tagged enzyme in Escherichia coli strain BL21 gold (DE3) [Stefek 2015]
Purification in Homo sapiens: partial [Srivastava 1984, O'Brien 1980]; wild type and expressed in Escherichia coli [Sato 1995]; expressed in baculovirus system [Nishimura 1991]; recombinant His-tagged enzyme from Escherichia coli strain BL21 by metal affinity chromatography, removal of the His-tag by thrombin, and anion exchange chromatography to homogeneity [Balendiran 2005]; recombinant wild-type and mutant enzymes from Escherichia coli strain BL21 [Bohren 2005]; recombinant wild-type and mutant enzymes from Escherichia coli strain Bl21(DE3) [Brownlee 2006]; nickel-charged Sepharose resin column chromatography [Endo 2009a]; Ni-NTA resin column chromatography [Lee 2008b]; Blue Sepharose column chromatography [Carbone 2009]; recombinant ALR2 from Escherichia coli, and recombinant AKR1B10 from Escherichia coli strain BL21 by anion exchange and affinity chromatography [Muthenna 2009]; recombinant enzyme from Escherichia coli strain BL21(DE3)pLysS [Balestri 2015a]; recombinant His-tagged enzyme from Escherichia coli strain BL21(DE3) by nickel affinity chromatography, tag cleavage by thrombin, followed by anion exchange chromatography [Ruiz 2013]; recombinant His-tagged wild-type and mutant enzymes from Escherichia coli strain BL21(DE3) by nickel affinity chromatography, tag cleavage by thrombin, followed by anion exchange chromatography [Ruiz 2013]; recombinant His6-tagged enzyme from Escherichia coli strain BL21 gold (DE3) by nickel affinity chromatography, tag cleavage by thrombin, followed by anion exchange chromatography [Stefek 2015]
Application in Homo sapiens: medicine (inhibition of enzyme by tolrestat or sorbinil prevents apotosis and activation of calpase-3, attenuation of TNF-alpha and hyperglykemia-induced activation of protein kinase C, but does not prevent the activation of transkription factor NK-kappaB and protein kinase C by phorbol ester, enzyme is an obligatory mediator of the apoptotic events upstream of protein kinase C) [Ramana 2003]; medicine (pharmacological inhibition of enzyme significantly reduces ischemic injury and improves functional recovery in enzyme transgenic mice) [Hwang 2004]; medicine (inhibition of enzyme prevents TNF-alpha-induced increase in Bax and Bak and the downregulation of Bcl-2, inhibition abrogates Ap-1 DNA binding activity and prevents the activation of caspase-3, JNK, and p38 MAPK in cells stimulated by TNFalpha) [Ramana 2004]; medicine (inhibition of AR may assist in the chemotherapy of malignant tumors by suppressing the rapid growth of cancer cells) [Kang 2005]; drug development (the enzyme is a target for inhibitor design, enzyme inhibition has considerable potential for the treatment of diabetes, without increased risk of hypoglycemia) [Kato 2006]; medicine (inhibition/antisense abolition of aldose reductase inhibits the tumor necrosis factor alpha-induced synthesis of prostaglandin E2 and the activity of cyclooxygenase. Inhibition of aldose reductase prevents tumor necrosis factor alpha-induced activation of protein kinase C and NF-kappaB which results in the abrogation of Cox-2 mRNA and protein expression) [Tammali 2007]; medicine (ALR2 is a critical target to prevent and control diabetic complications through the inhibition of its activity) [Del Corso 2008]; medicine (levels of ALR2 activity as well as sorbitol in erythrocytes may have value as a quantitative trait to establish a risk profile for development of diabetic retinopathy, type 2 diabetic patients with diabetic retinopathy show significantly higher specific activity of ALR2 as compared to type 2 diabetic patients without diabetic retinopathy) [Reddy 2008]; medicine (aldose reductase ALR2 is a target enzyme for the treatment of diabetic complications) [Koukoulitsa 2010]; diagnostics (AKR1B10 may have a potential role as a tumor marker) [Muthenna 2009]; drug development (development of reductase inhibitors as drugs counteracting the onset of diabetic complications) [Balestri 2015b]
Names used in Homo sapiens: aldose reductase [Ansari 1991, Kaneko 2005, Jiang 2005, Balendiran 2005, Bohren 2005, Brownlee 2006, Tammali 2006, Kang 2005, Srivastava 2005, Pladzyk 2006, Hwang 2005, Drel 2006, Brown 2005, Kato 2006, Steuber 2006, Manzanaro 2006, Jiang 2006, Jung 2008a, Lee 2008b, Chethan 2008, Maccari 2008, Carbone 2009, Baba 2009, Eisenmann 2009, Del Corso 2008]; aldose reductase [Cosconati 2009, Wang 2009, Jung 2008b, Zhang 2010, Reddy 2008, Lee 2010, Van Zandt 2009, Carbone 2010, Koukoulitsa 2010, Muthenna 2009, D'Souza 2009, Liu 2009, Ramana 2010, Kato 2009, Tammali 2011a, Rao 2012, Zheng 2012b, Tammali 2011b, Balestri 2015a, Balestri 2015b, Saito 2016, Thiagarajan 2016, Ruiz 2013, Gopinath 2016, Yadav 2013]; aldose reductase [Baba 2013, Li 2014, Stefek 2015]; AKR1B [Srivastava 2003]; AR [Kaneko 2005, Kang 2005]; AKR1B1 [Jiang 2005, Bohren 2005, Brownlee 2006, Baba 2009, Muthenna 2009, Ruiz 2013, Li 2014, Stefek 2015, Salem 2018, Hao 2017, Cui 2017, Crespo 2018, Hao 2019]; the enzyme is a member of the aldo-keto reductase family [Bohren 2005]; the enzyme belongs to the NADPH-dependent aldo-keot reductase family [Kang 2005]; ARI [Hwang 2005]; alditol:NAD(P)+1oxidoreductase [Brown 2005]; ALR2 [Steuber 2006, Manzanaro 2006, Lee 2008b, Maccari 2008, Carbone 2009, Eisenmann 2009, Del Corso 2008, Cosconati 2009, Wang 2009, Reddy 2008, Van Zandt 2009, Carbone 2010, Koukoulitsa 2010, Muthenna 2009, Liu 2009, Rao 2012, Gopinath 2016, Stefek 2015, Salem 2018, Chen 2020, Hao 2017, Hao 2019]; AKR1B10 [Endo 2009a, Muthenna 2009, Ruiz 2013]; aldose reductase-like protein [Endo 2009a]; HRAR [Jung 2008a]; alditol/NADP+ oxidoreductase [Lee 2008b, Wang 2009]; alditol: NADP+ 1-oxidoreductase [Chethan 2008]; aldehyde reductase [Van Zandt 2009]; ALR1 [Van Zandt 2009]; aldose reductase, ALR2 or AKR1B1, and AKR1B10, an aldehyde reductase, belong to aldo-keto reductase, AKR, superfamily [Muthenna 2009]; 17betaHSD5 [Schuster 2011]; AKR1C3 [Schuster 2011]; aldoketo reductase 1C3 [Schuster 2011]; AKR1B1 (gene name, UniProt) [Balestri 2015a, Balestri 2015b, Saito 2016, Thiagarajan 2016, Yadav 2013]; HAR [Balestri 2015a, Balestri 2015b]; aldose reductase-like [Ruiz 2013]; small intestine reductase [Ruiz 2013]; aldo-keto reductase family 1 member B1 [Cui 2017]

References:
[Srivastava 1984] Srivastava, S.K.; Ansari, N.H.; Hair, G.A.; Das, B. Aldose and aldehyde reductases in human tissues (1984), Biochim. Biophys. Acta, 800, 220-227.
[O'Brien 1980] O'Brien, M.M.; Schofield, P.J. Polyol-pathway enzymes of human brain. Partial purification and properties of aldose reductase and hexonate dehydrogenase (1980), Biochem. J., 187, 21-30.
[Ansari 1991] Ansari, N.H.; Bhatnagar, A.; Liu, S.; Srivastava, S.K. Purification and characterization of aldose reductase and aldehyde reductase from human kidney (1991), Biochem. Int., 25, 755-765.
[Bohren 1994] Bohren, K.M.; Grimshaw, C.E.; Lai, C.J.; Harrison, D.H.; Ringe, D.; Petsko, G.A.; Gabbay, K.H. Tyrosine-48 is the proton donor and histidine-110 directs substrate stereochemical selectivity in the reduction reaction of human aldose reductase: enzyme kinetics and crystal structure of the Y48H mutant enzyme (1994), Biochemistry, 33, 2021-2032.
[Sato 1995] Sato, S.; Old, S.; Carper, D.; Kador, P.F. Purification and characterization of recombinant human placental and rat lens aldose reductases expressed in Escherichia coli (1995), Adv. Exp. Med. Biol., 5, 259-268.
[Nishimura 1991] Nishimura, C.; Yamaoka, T.; Mizutani, M.; Yamashita, K.; Akera, T.; Tanimoto, T. Purification and characterization of the recombinant human aldose reductase expressed in baculovirus system (1991), Biochim. Biophys. Acta, 1078, 171-178.
[Petrash 1994] Petrash, J.M.; Tarle, I.; Wilson, D.K.; Quiocho, F.A. Aldose reductase catalysis and crystallography (1994), Diabetes, 43, 955-959.
[Kinoshita 2002] Kinoshita, T.; Miyake, H.; Fujii, T.; Takakura, S.; Goto, T. The structure of human recombinant aldose reductase complexed with the potent inhibitor zenarestat (2002), Acta Crystallogr. Sect. D, 58, 622-626.
[Ruiz 2004] Ruiz, F.; Hazemann, I.; Mitschler, A.; Joachimiak, A.; Schneider, T.; Karplus, M.; Podjarny, A. The crystallographic structure of the aldose reductase-IDD552 complex shows direct proton donation from tyrosine 48 (2004), Acta Crystallogr. Sect. D, 60, 1347-1354.
[Srivastava 2003] Srivastava, S.K.; Ramana, K.V.; Chandra, D.; Srivastava, S.; Bhatnagar, A. Regulation of aldose reductase and the polyol pathway activity by nitric oxide (2003), Chem. Biol. Interact., 143-144, 333-340.
[Ramana 2003] Ramana, K.V.; Friedrich, B.; Bhatnagar, A.; Srivastava, S.K. Aldose reductase mediates cytotoxic signals of hyperglycemia and TNF-alpha in human lens epithelial cells (2003), FASEB J., 17, 315-317.
[Hwang 2004] Hwang, Y.C.; Kaneko, M.; Bakr, S.; Liao, H.; Lu, Y.; Lewis, E.R.; Yan, S.; Ii, S.; Itakura, M.; Rui, L.; Skopicki, H.; Homma, S.; Schmidt, A.M.; Oates, P.J.; Szabolcs, M.; Ramasamy, R. Central role for aldose reductase pathway in myocardial ischemic injury (2004), FASEB J., 18, 1192-1199.
[Ramana 2004] Ramana, K.V.; Bhatnagar, A.; Srivastava, S.K. Aldose reductase regulates TNF-alpha-induced cell signaling and apoptosis in vascular endothelial cells (2004), FEBS Lett., 570, 189-194.
[El-Kabbani 2003] El-Kabbani, O.; Ramsland, P.; Darmanin, C.; Chung, R.P.; Podjarny, A. Structure of human aldose reductase holoenzyme in complex with statil: an approach to structure-based inhibitor design of the enzyme (2003), Proteins, 50, 230-238.
[Kaneko 2005] Kaneko, M.; Bucciarelli, L.; Hwang, Y.C.; Lee, L.; Yan, S.F.; Schmidt, A.M.; Ramasamy, R. Aldose reductase and AGE-RAGE pathways: key players in myocardial ischemic injury (2005), Ann. N. Y. Acad. Sci., 1043, 702-709.
[Jiang 2005] Jiang, H.; Wang, X.F.; Fang, L.; Tang, C.; Zhu, Y.; Wang, X. Upregulation of aldose reductase by homocysteine in type II alveolar epithelial cells (2005), Biochem. Biophys. Res. Commun., 337, 1084-1091.
[Balendiran 2005] Balendiran, G.K.; Rajkumar, B. Fibrates inhibit aldose reductase activity in the forward and reverse reactions (2005), Biochem. Pharmacol., 70, 1653-1663.
[Bohren 2005] Bohren, K.M.; Brownlee, J.M.; Milne, A.C.; Gabbay, K.H.; Harrison, D.H. The structure of Apo R268A human aldose reductase: Hinges and latches that control the kinetic mechanism (2005), Biochim. Biophys. Acta, 1748, 201-212.
[Brownlee 2006] Brownlee, J.M.; Carlson, E.; Milne, A.C.; Pape, E.; Harrison, D.H. Structural and thermodynamic studies of simple aldose reductase-inhibitor complexes (2006), Bioorg. Chem., 34, 424-444.
[Tammali 2006] Tammali, R.; Ramana, K.V.; Singhal, S.S.; Awasthi, S.; Srivastava, S.K. Aldose reductase regulates growth factor-induced cyclooxygenase-2 expression and prostaglandin e2 production in human colon cancer cells (2006), Cancer Res., 66, 9705-9713.
[Kang 2005] Kang, E.S.; Kim, H.J.; Paek, K.S.; Jang, H.S.; Chang, K.C.; Lee, J.H.; Nishinaka, T.; Yabe-Nishimura, C.; Seo, H.G. Phorbol ester up-regulates aldose reductase expression in A549 cells: a potential role for aldose reductase in cell cycle modulation (2005), Cell. Mol. Life Sci., 62, 1146-1155.
[Srivastava 2005] Srivastava, S.; Tammali, R.; Chandra, D.; Greer, D.A.; Ramana, K.V.; Bhatnagar, A.; Srivastava, S.K. Regulation of lens aldose reductase activity by nitric oxide (2005), Exp. Eye Res., 81, 664-672.
[Pladzyk 2006] Pladzyk, A.; Ramana, K.V.; Ansari, N.H.; Srivastava, S.K. Aldose reductase prevents aldehyde toxicity in cultured human lens epithelial cells (2006), Exp. Eye Res., 83, 408-416.
[Hwang 2005] Hwang, Y.C.; Shaw, S.; Kaneko, M.; Redd, H.; Marrero, M.B.; Ramasamy, R. Aldose reductase pathway mediates JAK-STAT signaling: a novel axis in myocardial ischemic injury (2005), FASEB J., 19, 795-797.
[Drel 2006] Drel, V.R.; Pacher, P.; Stevens, M.J.; Obrosova, I.G. Aldose reductase inhibition counteracts nitrosative stress and poly(ADP-ribose) polymerase activation in diabetic rat kidney and high-glucose-exposed human mesangial cells (2006), Free Radic. Biol. Med., 40, 1454-1465.
[Brown 2005] Brown, K.E.; Broadhurst, K.A.; Mathahs, M.M.; Kladney, R.D.; Fimmel, C.J.; Srivastava, S.K.; Brunt, E.M. Immunodetection of aldose reductase in normal and diseased human liver (2005), Histol. Histopathol., 20, 429-436.
[Kato 2006] Kato, A.; Higuchi, Y.; Goto, H.; Kizu, H.; Okamoto, T.; Asano, N.; Hollinshead, J.; Nash, R.J.; Adachi, I. Inhibitory effects of Zingiber officinale Roscoe derived components on aldose reductase activity in vitro and in vivo (2006), J. Agric. Food Chem., 54, 6640-6644.
[Kaiserova 2006] Kaiserova, K.; Srivastava, S.; Hoetker, J.D.; Awe, S.O.; Tang, X.L.; Cai, J.; Bhatnagar, A. Redox activation of aldose reductase in the ischemic heart (2006), J. Biol. Chem., 281, 15110-15120.
[Steuber 2006] Steuber, H.; Zentgraf, M.; Podjarny, A.; Heine, A.; Klebe, G. High-resolution crystal structure of aldose reductase complexed with the novel sulfonyl-pyridazinone inhibitor exhibiting an alternative active site anchoring group (2006), J. Mol. Biol., 356, 45-56.
[Manzanaro 2006] Manzanaro, S.; Salva, J.; de la Fuente, J.A. Phenolic marine natural products as aldose reductase inhibitors (2006), J. Nat. Prod., 69, 1485-1487.
[Jiang 2006] Jiang, T.; Che, Q.; Lin, Y.; Li, H.; Zhang, N. Aldose reductase regulates TGF-beta1-induced production of fibronectin and type IV collagen in cultured rat mesangial cells (2006), Nephrology, 11, 105-112.
[Biadene 2007] Biadene, M.; Hazemann, I.; Cousido, A.; Ginell, S.; Joachimiak, A.; Sheldrick, G.M.; Podjarny, A.; Schneider, T.R. The atomic resolution structure of human aldose reductase reveals that rearrangement of a bound ligand allows the opening of the safety-belt loop (2007), Acta Crystallogr. Sect. D, 63, 665-672.
[Tammali 2007] Tammali, R.; Ramana, K.V.; Srivastava, S.K. Aldose reductase regulates TNF-alpha -induced PGE2 production in human colon cancer cells (2007), Cancer Lett., 252, 299-306.
[Steuber 2007a] Steuber, H.; Heine, A.; Klebe, G. Structural and thermodynamic study on aldose reductase: nitro-substituted inhibitors with strong enthalpic binding contribution (2007), J. Mol. Biol., 368, 618-638.
[Steuber 2007b] Steuber, H.; Zentgraf, M.; La Motta, C.; Sartini, S.; Heine, A.; Klebe, G. Evidence for a novel binding site conformer of aldose reductase in ligand-bound state (2007), J. Mol. Biol., 369, 186-197.
[Wang 2007] Wang, S.; Yan, J.; Hao, D.; Niu, X.; Cheng, M. Synthesis and activity of a new series of (Z)-3-phenyl-2-benzoylpropenoic acid derivatives as aldose reductase inhibitors (2007), Molecules, 12, 885-895.
[Blakeley 2008] Blakeley, M.P.; Ruiz, F.; Cachau, R.; Hazemann, I.; Meilleur, F.; Mitschler, A.; Ginell, S.; Afonine, P.; Ventura, O.N.; Cousido-Siah, A.; Haertlein, M.; Joachimiak, A.; Myles, D.; Podjarny, A. Quantum model of catalysis based on a mobile proton revealed by subatomic x-ray and neutron diffraction studies of h-aldose reductase (2008), Proc. Natl. Acad. Sci. USA, 105, 1844-1848.
[Endo 2009a] Endo, S.; Matsunaga, T.; Mamiya, H.; Ohta, C.; Soda, M.; Kitade, Y.; Tajima, K.; Zhao, H.T.; El-Kabbani, O.; Hara, A. Kinetic studies of AKR1B10, human aldose reductase-like protein: endogenous substrates and inhibition by steroids (2009), Arch. Biochem. Biophys., 487, 1-9.
[Jung 2008a] Jung, H.A.; Yoon, N.Y.; Bae, H.J.; Min, B.S.; Choi, J.S. Inhibitory activities of the alkaloids from Coptidis Rhizoma against aldose reductase (2008), Arch. Pharm. Res., 31, 1405-1412.
[Lee 2008b] Lee, E.H.; Song, D.G.; Lee, J.Y.; Pan, C.H.; Um, B.H.; Jung, S.H. Inhibitory effect of the compounds isolated from Rhus verniciflua on aldose reductase and advanced glycation endproducts (2008), Biol. Pharm. Bull., 31, 1626-1630.
[Chethan 2008] Chethan, S.; Dharmesh, S.M.; Malleshi, N.G. Inhibition of aldose reductase from cataracted eye lenses by finger millet (Eleusine coracana) polyphenols (2008), Bioorg. Med. Chem., 16, 10085-10090.
[Maccari 2008] Maccari, R.; Ottana, R.; Ciurleo, R.; Rakowitz, D.; Matuszczak, B.; Laggner, C.; Langer, T. Synthesis, induced-fit docking investigations, and in vitro aldose reductase inhibitory activity of non-carboxylic acid containing 2,4-thiazolidinedione derivatives (2008), Bioorg. Med. Chem., 16, 5840-5852.
[Carbone 2009] Carbone, V.; Zhao, H.T.; Chung, R.; Endo, S.; Hara, A.; El-Kabbani, O. Correlation of binding constants and molecular modelling of inhibitors in the active sites of aldose reductase and aldehyde reductase (2009), Bioorg. Med. Chem., 17, 1244-1250.
[Baba 2009] Baba, S.P.; Wetzelberger, K.; Hoetker, J.D.; Bhatnagar, A. Posttranslational glutathiolation of aldose reductase (AKR1B1): a possible mechanism of protein recovery from S-nitrosylation (2009), Chem. Biol. Interact., 178, 250-258.
[Eisenmann 2009] Eisenmann, M.; Steuber, H.; Zentgraf, M.; Altenkaemper, M.; Ortmann, R.; Perruchon, J.; Klebe, G.; Schlitzer, M. Structure-based optimization of aldose reductase inhibitors originating from virtual screening (2009), ChemMedChem, 4, 809-819.
[Del Corso 2008] Del Corso, A.; Cappiello, M.; Mura, U. From a dull enzyme to something else: facts and perspectives regarding aldose reductase (2008), Curr. Med. Chem., 15, 1452-1461.
[Cosconati 2009] Cosconati, S.; Marinelli, L.; La Motta, C.; Sartini, S.; Da Settimo, F.; Olson, A.J.; Novellino, E. Pursuing aldose reductase inhibitors through in situ cross-docking and similarity-based virtual screening (2009), J. Med. Chem., 52, 5578-5581.
[Wang 2009] Wang, Z.; Ling, B.; Zhang, R.; Suo, Y.; Liu, Y.; Yu, Z.; Liu, C. Docking and molecular dynamics studies toward the binding of new natural phenolic marine inhibitors and aldose reductase (2009), J. Mol. Graph. Model., 28, 162-169.
[Jung 2008b] Jung, H.A.; Yoon, N.Y.; Kang, S.S.; Kim, Y.S.; Choi, J.S. Inhibitory activities of prenylated flavonoids from Sophora flavescens against aldose reductase and generation of advanced glycation endproducts (2008), J. Pharm. Pharmacol., 60, 1227-1236.
[Zhang 2010] Zhang, Y.; Huang, P.; Jiang, T.; Zhao, J.; Zhang, N. Role of aldose reductase in TGF-beta1-induced fibronectin synthesis in human mesangial cells (2010), Mol. Biol. Rep., 37, 2735-2742.
[Reddy 2008] Reddy, G.B.; Satyanarayana, A.; Balakrishna, N.; Ayyagari, R.; Padma, M.; Viswanath, K.; Petrash, J.M. Erythrocyte aldose reductase activity and sorbitol levels in diabetic retinopathy (2008), Mol. Vis., 14, 593-601.
[Lee 2010] Lee, Y.S.; Kim, S.H.; Jung, S.H.; Kim, J.K.; Pan, C.H.; Lim, S.S. Aldose reductase inhibitory compounds from Glycyrrhiza uralensis (2010), Biol. Pharm. Bull., 33, 917-921.
[Van Zandt 2009] Van Zandt, M.C.; Doan, B.; Sawicki, D.R.; Sredy, J.; Podjarny, A.D. Discovery of [3-(4,5,7-trifluoro-benzothiazol-2-ylmethyl)-pyrrolo[2,3-b]pyridin-1-yl]acetic acids as highly potent and selective inhibitors of aldose reductase for treatment of chronic diabetic complications (2009), Bioorg. Med. Chem. Lett., 19, 2006-2008.
[Carbone 2010] Carbone, V.; Giglio, M.; Chung, R.; Huyton, T.; Adams, J.; Maccari, R.; Ottana, R.; Hara, A.; El-Kabbani, O. Structure of aldehyde reductase in ternary complex with a 5-arylidene-2,4-thiazolidinedione aldose reductase inhibitor (2010), Eur. J. Med. Chem., 45, 1140-1145.
[Koukoulitsa 2010] Koukoulitsa, C.; Bailly, F.; Pegklidou, K.; Demopoulos, V.J.; Cotelle, P. Evaluation of aldose reductase inhibition and docking studies of 6-nitro and 6,6-dinitrorosmarinic acids (2010), Eur. J. Med. Chem., 45, 1663-1666.
[Muthenna 2009] Muthenna, P.; Suryanarayana, P.; Gunda, S.K.; Petrash, J.M.; Reddy, G.B. Inhibition of aldose reductase by dietary antioxidant curcumin: mechanism of inhibition, specificity and significance (2009), FEBS Lett., 583, 3637-3642.
[D'Souza 2009] D'Souza, D.R.; Salib, M.M.; Bennett, J.; Mochin-Peters, M.; Asrani, K.; Goldblum, S.E.; Renoud, K.J.; Shapiro, P.; Passaniti, A. Hyperglycemia regulates RUNX2 activation and cellular wound healing through the aldose reductase polyol pathway (2009), J. Biol. Chem., 284, 17947-17955.
[Liu 2009] Liu, H.Y.; Liu, S.S.; Qin, L.T.; Mo, L.Y. CoMFA and CoMSIA analysis of 2,4-thiazolidinediones derivatives as aldose reductase inhibitors (2009), J. Mol. Model., 15, 837-845.
[Ramana 2010] Ramana, K.V.; Tammali, R.; Srivastava, S.K. Inhibition of aldose reductase prevents growth factor-induced G1-S phase transition through the AKT/phosphoinositide 3-kinase/E2F-1 pathway in human colon cancer cells (2010), Mol. Cancer Ther., 9, 813-824.
[Kato 2009] Kato, A.; Yasuko, H.; Goto, H.; Hollinshead, J.; Nash, R.; Adachi, I. Inhibitory effect of rhetsinine isolated from Evodia rutaecarpa on aldose reductase activity (2009), Phytomedicine, 16, 258-261.
[Tammali 2011a] Tammali, R.; Reddy, A.B.; Srivastava, S.K.; Ramana, K.V. Inhibition of aldose reductase prevents angiogenesis in vitro and in vivo (2011), Angiogenesis, 14, 209-221.
[Rao 2012] Rao, V.R.; Muthenna, P.; Shankaraiah, G.; Akileshwari, C.; Babu, K.H.; Suresh, G.; Babu, K.S.; Chandra Kumar, R.S.; Prasad, K.R.; Yadav, P.A.; Petrash, J.M.; Reddy, G.B.; Rao, J.M. Synthesis and biological evaluation of new piplartine analogues as potent aldose reductase inhibitors (ARIs) (2012), Eur. J. Med. Chem., 57, 344-361.
[Zheng 2012b] Zheng, X.; Zhang, L.; Zhai, J.; Chen, Y.; Luo, H.; Hu, X. The molecular basis for inhibition of sulindac and its metabolites towards human aldose reductase (2012), FEBS Lett., 586, 55-59.
[Tammali 2011b] Tammali, R.; Saxena, A.; Srivastava, S.K.; Ramana, K.V. Aldose reductase inhibition prevents hypoxia-induced increase in hypoxia-inducible factor-1alpha (HIF-1alpha) and vascular endothelial growth factor (VEGF) by regulating 26 S proteasome-mediated protein degradation in human colon cancer cells (2011), J. Biol. Chem., 286, 24089-24100.
[Schuster 2011] Schuster, D.; Kowalik, D.; Kirchmair, J.; Laggner, C.; Markt, P.; Aebischer-Gumy, C.; Stroehle, F.; Moeller, G.; Wolber, G.; Wilckens, T.; Langer, T.; Odermatt, A.; Adamski, J. Identification of chemically diverse, novel inhibitors of 17beta-hydroxysteroid dehydrogenase type 3 and 5 by pharmacophore-based virtual screening (2011), J. Steroid Biochem. Mol. Biol., 125, 148-161.
[Balestri 2015a] Balestri, F.; Cappiello, M.; Moschini, R.; Rotondo, R.; Buggiani, I.; Pelosi, P.; Mura, U.; Del-Corso, A. L-Idose: an attractive substrate alternative to D-glucose for measuring aldose reductase activity (2015), Biochem. Biophys. Res. Commun., 456, 891-895.
[Balestri 2015b] Balestri, F.; Cappiello, M.; Moschini, R.; Rotondo, R.; Abate, M.; Del-Corso, A.; Mura, U. Modulation of aldose reductase activity by aldose hemiacetals (2015), Biochim. Biophys. Acta, 1850, 2329-2339.
[Saito 2016] Saito, R.; Suzuki, S.; Sasaki, K. Pterin-7-carboxamides as a new class of aldose reductase inhibitors (2016), Bioorg. Med. Chem. Lett., 26, 4870-4874.
[Thiagarajan 2016] Thiagarajan, D.; Ananthakrishnan, R.; Zhang, J.; OShea, K.M.; Quadri, N.; Li, Q.; Sas, K.; Jing, X.; Rosario, R.; Pennathur, S.; Schmidt, A.M.; Ramasamy, R. Aldose reductase acts as a selective derepressor of PPARgamma and the retinoic acid receptor (2016), Cell Rep., 15, 181-196.
[Ruiz 2013] Ruiz, F.X.; Cousido-Siah, A.; Mitschler, A.; Farres, J.; Pares, X.; Podjarny, A. X-ray structure of the V301L aldo-keto reductase 1B10 complexed with NADP+ and the potent aldose reductase inhibitor fidarestat: implications for inhibitor binding and selectivity (2013), Chem. Biol. Interact., 202, 178-185.
[Gopinath 2016] Gopinath, G.; Sankeshi, V.; Perugu, S.; Alaparthi, M.D.; Bandaru, S.; Pasala, V.K.; Chittineni, P.R.; Krupadanam, G.L.; Sagurthi, S.R. Design and synthesis of chiral 2H-chromene-N-imidazolo-amino acid conjugates as aldose reductase inhibitors (2016), Eur. J. Med. Chem., 124, 750-762.
[Yadav 2013] Yadav, U.C.; Ramana, K.V.; Srivastava, S.K. Aldose reductase regulates acrolein-induced cytotoxicity in human small airway epithelial cells (2013), Free Radic. Biol. Med., 65, 15-25.
[Baba 2013] Baba, S.P.; Hoetker, J.D.; Merchant, M.; Klein, J.B.; Cai, J.; Barski, O.A.; Conklin, D.J.; Bhatnagar, A. Role of aldose reductase in the metabolism and detoxification of carnosine-acrolein conjugates (2013), J. Biol. Chem., 288, 28163-28179.
[Li 2014] Li, L.; Chang, K.C.; Zhou, Y.; Shieh, B.; Ponder, J.; Abraham, A.D.; Ali, H.; Snow, A.; Petrash, J.M.; LaBarbera, D.V. Design of an amide N-glycoside derivative of beta-glucogallin: a stable, potent, and specific inhibitor of aldose reductase (2014), J. Med. Chem., 57, 71-77.
[Stefek 2015] Stefek, M.; Soltesova Prnova, M.; Majekova, M.; Rechlin, C.; Heine, A.; Klebe, G. Identification of novel aldose reductase inhibitors based on carboxymethylated mercaptotriazinoindole scaffold (2015), J. Med. Chem., 58, 2649-2657.
[Rechlin 2017] Rechlin, C.; Scheer, F.; Terwesten, F.; Wulsdorf, T.; Pol, E.; Fridh, V.; Toth, P.; Diederich, W.E.; Heine, A.; Klebe, G. Price for opening the transient specificity pocket in human aldose reductase upon ligand binding structural, thermodynamic, kinetic, and computational analysis (2017), ACS Chem. Biol., 12, 1397-1415 .
[Salem 2018] Salem, M.G.; Abdel Aziz, Y.M.; Elewa, M.; Elshihawy, H.A.; Said, M.M. Molecular modelling and synthesis of spiroimidazolidine-2,4-diones with dual activities as hypoglycemic agents and selective inhibitors of aldose reductase (2018), Bioorg. Chem., 79, 131-144 .
[Chen 2020] Chen, H.; Zhang, X.; Zhang, X.; Fan, Z.; Liu, W.; Lei, Y.; Zhu, C.; Ma, B. Dihydrobenzoxazinone derivatives as aldose reductase inhibitors with antioxidant activity (2020), Bioorg. Med. Chem., 28, 115699 .
[Hao 2017] Hao, X.; Han, Z.; Li, Y.; Li, C.; Wang, X.; Zhang, X.; Yang, Q.; Ma, B.; Zhu, C. Synthesis and structure-activity relationship studies of phenolic hydroxyl derivatives based on quinoxalinone as aldose reductase inhibitors with antioxidant activity (2017), Bioorg. Med. Chem. Lett., 27, 887-892 .
[Cui 2017] Cui, F.; Liu, L.; Tang, H.; Yang, K.; Li, Y. Construction of explicit models to correlate the structure and the inhibitory activity of aldose reductase Flavonoids and sulfonyl-pyridazinones as inhibitors (2017), Chem. Biol. Drug Des., 89, 482-491 .
[Crespo 2018] Crespo, I.; Gimenez-Dejoz, J.; Porte, S.; Cousido-Siah, A.; Mitschler, A.; Podjarny, A.; Pratsinis, H.; Kletsas, D.; Pares, X.; Ruiz, F.X.; Metwally, K.; Farres, J. Design, synthesis, structure-activity relationships and X-ray structural studies of novel 1-oxopyrimido[4,5-c]quinoline-2-acetic acid derivatives as selective and potent inhibitors of human aldose reductase (2018), Eur. J. Med. Chem., 152, 160-174 .
[Sekhon 2021] Sekhon, G.; Singh, B.; Singh, R. Role of Cys-298 in specific recognition of glutathione by aldose reductase (2021), J. Biomol. Struct. Dyn., FEHLT, 1-9 .
[Hao 2019] Hao, X.; Qi, G.; Ma, H.; Zhu, C.; Han, Z. Novel 2-phenoxypyrido[3,2-b]pyrazin-3(4H)-one derivatives as potent and selective aldose reductase inhibitors with antioxidant activity (2019), J. Enzyme Inhib. Med. Chem., 34, 1368-1372 .